OR4E2: pathway-derived functional interactions
Reactome functional interaction network. Organism: Homo sapiens.

OR4E2 is acted on by [activation] REEP1.
OR4E2 is functionally linked, without direction, to [same complex, shared input] RTP1, RTP2.